Target: OR2G3
Organism: Homo sapiens
Identifier: Q8NGZ4
Protein name: Olfactory receptor 2G3

Regulation collected from pathway and interaction resources:
1. E2F4 (Transcription factor E2F4) regulates transcription of OR2G3 [HTRIdb; PMID 17531812]

Intercellular roles and location: cell surface, plasma membrane, receptor, transmembrane